Pathway figure: The PKCBⅡ-AAK1-AP2M1 pathway
Paper: AAK1 activation-mediated iron trafficking drives ferroptotic cell death. Li-Chao Li, et al. Nat Commun. 2026;17(NA). PMC12824188, F7
Automatic matches of the figure's words to Homo sapiens gene names (unchecked): TF, AP2M1, AAK1, ACSL4, STEAP3

Caption: Schematic of the PKCβⅡ-AAK1-AP2M1 pathway. PKCβII facilitates the phosphorylation of AAK1, which subsequently causes elevated phosphorylation of AP2M1. These phosphorylation cascade reactions enhance clathrin-mediated endocytosis of TFR1 and increase cellular iron levels, thus providing adequate ferrous iron for lipid peroxidation and promoting ferroptosis of tumor cells. This figure was created in BioRender. Lichao, L. (2025) https://BioRender.com/vryk8z5
